Organism: Porphyromonas gingivalis (strain ATCC 33277 / DSM 20709 / CIP 103683 / JCM 12257 / NCTC 11834 / 2561)

Member: Acyl carrier protein, gene acpP (PGN_1705), UniProt B2RLH9
  Location: Cytoplasm
  Function: Carrier of the growing fatty acid chain in fatty acid biosynthesis.
  Evidence for the pathway: by sequence model
Member: Beta-ketoacyl-[acyl-carrier-protein] synthase III, gene fabH (PGN_0189), UniProt B2RH63, EC 2.3.1.180
  malonyl-[ACP] + acetyl-CoA + H(+) = 3-oxobutanoyl-[ACP] + CO2 + CoA [RHEA:12080]
  Location: Cytoplasm
  Evidence for the pathway: by sequence model

Pathway: fatty acid biosynthesis (lipid metabolism) in Porphyromonas gingivalis (strain ATCC 33277 / DSM 20709 / CIP 103683 / JCM 12257 / NCTC 11834 / 2561).
